Ligand: AS70
Type: synthetic organic

Targets:
A1 receptor [ADORA1] (antagonist; pKi 6.6; human; PMID 16219300)
A2B receptor [ADORA2B] (antagonist; pKi 8.1; human; PMID 16219300)